# fibrillin
Organism: Homo sapiens
Source: HGNC, functional category of intercellular communication
Parent category: ecm

Members (3):
FBN1, FBN2, FBN3